PGAP3, post-GPI attachment to proteins 3 (Macaca mulatta)
=========================================================

Lipid-related gene in the LIPID MAPS Proteome Database (LMP014525). Gene ID 697699. UniProt F7B8U3.

Synonyms: PERLD1;
Alternate names: post-GPI attachment to proteins factor 3; per1-like domain containing 1;
Map Location: chromosome:16
GO function: hydrolase activity, acting on ester bonds (IEA)
GO process: GPI anchor metabolic process (IEA)
GO component: intrinsic component of endoplasmic reticulum membrane (IEA)
Domains: Per1-like